Organism: Klebsiella pneumoniae subsp. pneumoniae MGH 78578
Source: RegPrecise 3
Regulator type: Transcription factor
Size: 1 genes in 1 operons
Method: comparative genomics reconstruction; positions are relative to the first gene's start codon

Regulated operons:
Operon gabT
  Site: TTGGATCC-(15)-TTGGTACT-(7)-AGGGCCAA at -118 (score 12.4)
  gabT (KPN_03825): Gamma-aminobutyrate:alpha-ketoglutarate aminotransferase (EC 2.6.1.19)

Regulon: GabR regulon
Biological process: Gamma-aminobutyrate utilization
Effector: Gamma-aminobutyric acid
Regulator family: GntR/MocR
Regulator locus tag: KPN_03826
Regulog: GabR - Enterobacteriales
